Pathway figure: Metabolic pathways of M
Paper: Determination of the transcription unit landscape and associated regulatory elements in Methylosinus sporium 5. Jiyun Bae, et al. Microbiol Spectr. 2025 Sep;13(9). PMC12403871, F2
Possible Homo sapiens genes, matched automatically to the figure's text: SDHA, NMS, HCA1, HBD

Caption: Metabolic pathways of M. sporium 5 with gene expression profiles. Transcriptomic changes under methane growth conditions in NMS and ANMS media are shown. Gene expression data are presented as Log2-transformed normalized read counts, with fold changes under ANMS conditions relative to NMS. Full transcript abundance data are available in Data S1. H4F, tetrahydrofolate; H4MPT, tetrahydromethanopterin; HPYR, hydroxypyruvate; PEP, phosphoenolpyruvate; PHA, polyhydroxyalkanoates. Corresponding locus tags for the listed gene names are provided in Data S1
